A drug group

The drug group described above: Bisoxatin
KEGG drug group DG00073

Members
D07531  Bisoxatin (INN)
D01191  Bisoxatin acetate (JAN/USAN)

Comment
ATC code: A06AB09
